Organism: Synechocystis sp. (strain ATCC 27184 / PCC 6803 / Kazusa)

Sub-pathway: pyridoxal 5'-phosphate from pyridoxamine 5'-phosphate
Step 1 of 1: Pyridoxine/pyridoxamine 5'-phosphate oxidase, gene pdxH (sll1440), UniProt P74211, EC 1.4.3.5
  pyridoxamine 5'-phosphate + O2 + H2O = pyridoxal 5'-phosphate + H2O2 + NH4(+) [RHEA:15817]
  pyridoxine 5'-phosphate + O2 = pyridoxal 5'-phosphate + H2O2 [RHEA:15149]
  Cofactors: FMN
  Evidence for the pathway: by sequence model

Sub-pathway: pyridoxal 5'-phosphate from pyridoxine 5'-phosphate
Step 1 of 1: Pyridoxine/pyridoxamine 5'-phosphate oxidase, gene pdxH (sll1440), UniProt P74211, EC 1.4.3.5
  pyridoxamine 5'-phosphate + O2 + H2O = pyridoxal 5'-phosphate + H2O2 + NH4(+) [RHEA:15817]
  pyridoxine 5'-phosphate + O2 = pyridoxal 5'-phosphate + H2O2 [RHEA:15149]
  Cofactors: FMN
  Function: Catalyzes the oxidation of either pyridoxine 5'-phosphate (PNP) or pyridoxamine 5'-phosphate (PMP) into pyridoxal 5'-phosphate (PLP).
  Evidence for the pathway: by sequence model

Pathway: pyridoxal 5'-phosphate salvage (cofactor metabolism) in Synechocystis sp. (strain ATCC 27184 / PCC 6803 / Kazusa).
